SREBPs
Signalling relations curated in SPIKE. Organism: Homo sapiens.

- Family with members: SERBP1, SREBF2
- Member of: Insig/Scap/SREBP (complex)